Organism: Homo sapiens
Source: CellPhoneDB, receptor class

Members (22):
1. CD40, FAS, LTBR, NGFR, TNFRSF10A, TNFRSF10B, TNFRSF10C, TNFRSF10D, TNFRSF11A, TNFRSF12A, TNFRSF13B, TNFRSF13C, TNFRSF14, TNFRSF17, TNFRSF18, TNFRSF1A, TNFRSF1B, TNFRSF21, TNFRSF25, TNFRSF4, TNFRSF8, TNFRSF9

Category: tnf_receptor